MNXR109555: R05407

Reaction: 2 H(+) + (2E,4E)-2,4-dichloromuconate = 3,5-dichlorocatechol + O2
Mass and charge balanced.
EC numbers: 1.13.11.-; 1.13.11.M6

The same reaction in each source database:
- KEGG R05407: 3,5-Dichlorocatechol + Oxygen <=> 2,4-Dichloro-cis,cis-muconate
- MetaCyc RXN-9855: 3,5-dichlorocatechol + dioxygen => 2,4-dichloro-cis,cis-muconate + 2 H+
- Rhea 48572: 3,5-dichlorocatechol + O2 = (2E,4E)-2,4-dichloromuconate + 2 H(+)
- ModelSEED rxn03707 (R05407): O2 + 3,5-Dichlorocatechol = 2 H+ + 2,4-Dichloro-cis,cis-muconate
